Automatic matches of the figure's words to Homo sapiens gene names (unchecked): KEAP1, CUL3, REST, BRF2, MT-TA

Caption: Schematic representation of the Nrf2/Keap1/ARE signaling pathway. (A) During normal homeostasis, Nrf2 binds to Keap1 by DLG (low affinity) and ETGE (high affinity) motifs forming a homodimer, and activates Cul3-mediated ubiquitination in the lysine-rich region followed by proteasomal degradation. Under oxidative stress or xenobiotic exposure disulfide bonds form within Keap1, modifying IVR conformation and disrupting Kelch-DLG/ETGE binding. In absence of ubiquitination, increased amount of Nrf2 protein accumulates and translocates into the nucleus. Inside the nucleus, Nrf2 forms a heterodimer with sMaf protein and subsequently binds to ARE, to trigger the transcription of downstream genes. ARE-regulated mRNA transcripts are translated with SelCys tRNA, which is directly regulated by Brf2 activity. Oxidative stress inhibits Brf2 from producing SeCys tRNA, functionally providing negative feedback on oxidative-induced antioxidant responses. (B) Healthy cells and cancer stem cells act differently when exposed to high and low levels of Nrf2 agonism. At low doses of xenobiotic exposure, Nrf2 stimulation increases cytoprotection/neuroprotection in healthy cells and enhances chemoresistance in cancer cells. High-dose xenobiotic exposure or ROS burden in healthy cells inhibits Brf2 activity, allowing for cytotoxicity and regulated cell death. In cancer cells high-dose xenobiotic exposure enhances chemoresistance due to cancer-specific Brf2-overexpression. Nrf2 antagonism in both health/cancerous tissue increases oxidative burden, enhancing apoptosis/ferroptosis. In cancerous cells Nrf2 antagonism helps regain chemosensitivity, inhibiting cancer-specific mechanisms which suppress chemotherapy-induced cytotoxicity. (C) Regulation of Nrf2-associated activities with regard to cancer. Epigenetic alterations lead to transcriptional enhancements in Nrf2 levels. Methylation of Keap1 transcriptionally reduces Keap1 levels. Exon skipping of Nrf2 and somatic mutations in either of Nrf2, Keap1, and Cul3 disrupt Nrf2/Keap1 interactions. Modifications in Keap1 cysteine-residues and Keap1‐ competing protein e.g. p62 lead to the reduced binding affinity between Nrf2‐Keap1, and antagonize ubiquitination of Nrf2. Downstream activities of Nrf2 cascade include maintenance and/or regulation of cellular redox homeostasis, apoptosis, and autophagy. Generation of NADPH, and pentose synthesis is controlled by Nrf2 downstream genes. Products of lipid metabolism serve as important biomarkers regarding cancer progression. In addition, Nrf2 promotes expression of genes involved in drug metabolism, thus playing vital role in resistance to chemotherapeutic agents. ARE, antioxidant responsive element; Brf2; B-related factor 2; IVR, intervening region; sMaf, small musculoaponeurotic fibrosarcoma protein
Paper: Nrf2/Keap1/ARE regulation by plant secondary metabolites: a new horizon in brain tumor management. Saikat Dewanjee, et al. Cell Commun Signal. 2024;22(NA). PMC11476647, F1
Pathway figure: Nrf2/Keap1/ARE signaling pathway
